EC 2.1.1.5: betaine-homocysteine S-methyltransferase (BRENDA) (part 3 of 4)
Reaction: betaine + L-homocysteine = dimethylglycine + L-methionine

Post-translational modification:
- the enzyme can be modified by tissue-type transglutaminase and its activity is regulated repressively by the modification, especially by the cross-linking. This regulatory reaction might be involved in the regulation of homocysteine metabolism in the liver; Sus scrofa [Ichikawa 2004]

Variants:
- S-adenosylmethionine and 5-methylthioadenosine treatment of HepG2 cells result in a dose- and time-dependent decrease in BHMT mRNA levels, which parallels their effects on the BHMT promoter activity. Maximal suppression is observed with BHMT promoter construct -347/+33, containing a number of NF-kappaB binding sites. S-adenosylmethionine and 5-methylthioadenosine treatment increases NF-kappaB nuclear binding and NF-kappaB-driven luciferasece activities, and increases nuclear binding activity of multiple histone deacetylase co-repressors to the NF-kappaB sites. Overexpression of p50 and p65 decreases BHMT promoter activity, while blocking NF-kappaB activation increases BHMT expression and promoter activity, and prevents S-adenosylmethionine but not 5-methylthioadenosines ability to inhibit BHMT expression; Homo sapiens [Ou 2007]
- betaine-homocysteine methyltransferase transgenic (Tg) mice are generated. BHMT transgenic mice are resistant to alcohol or high methionine low folate diet-induced hyperhomocysteinemia and liver steatosis indicating that peripheral metabolism of homocysteine protects the liver without a direct effect of BHMT in the liver; Homo sapiens [Ji 2008]
- both BHMT transfectants of HepG2 cells and primary mouse hepatocytes with suppressed BHMT are generated. Expression of BHMT in HepG2 cells ameliorates the homocysteine metabolism and inhibits homocysteine-induced glucose-regulated protein 78 (GRP78) and C/EBP-homologous protein (CHOP) and homocysteine-induced cell death. A betaine treatment protects primary mouse hepatocytes from a homocysteine-induced increase in GRP78 and cell death. Homocysteine induces greater CHOP expression (2.7fold) in BHMT small interfering RNA -transfected cells than in a control (1.9fold). Homocysteine-induced cell death is increased by 40% in the siRNA-treated cells in comparison with the control. Apolipoprotein B (apoB) expression is higher and triglycerides and cholesterol is lower in HepG2 expressing BHMT. In primary mouse hepatocytes, homocysteine induces the accumulation of triglycerides and cholesterol, which is reduced in the presence of betaine; Homo sapiens [Ji 2007]
- changes at positions E159 and Y77 show the largest decreases in activity, but D26 and F74 seem to have a role in betaine binding, whereas E21 and C186 also influence L-homocysteine binding; Rattus norvegicus [Pajares 2006]
- deletion mutants ranging from -2698 to +33, construct -347/+33 has maximal promoter activity, inhibition in promoter activity by S-adenosylmethionine or 5'-methylthioadenosine most pronounced within this construct, cycloleucine treatment increases the reporter activity driven by the BHMT promoter construct -347/+33 but does not block the ability of 5'-methylthioadenosine to inhibit the BHMT promoter activity and blocks the conversion of 5'-methylthioadenosine into S-adenosylmethionine; Homo sapiens [Ou 2007]
- experiments using the glutamate-cysteine ligase modifier subunit knockout mice Gclm(-/-), which are severely impaired in glutathione synthesis, show that the DMSA-Asp dependent BHMT activity is 75% lower in Gclm(-/-) than Gclm(+/+) mice. The Bet-Hcy dependent BHMT activity is essentially identical between both groups. This results show that the loss of DMSA-Asp dependent activity in Gclm(-/-) is due to the lower level of free thiols in those livers; Mus musculus [Castro 2008]
- A119G (1.9fold reduced turnover-number for betaine and L-homocysteine, 1.6fold reduced KM-value for L-homocysteine, 1.1fold decrease in Km-value for betaine); Rattus norvegicus [Gonzalez 2003]
- A66V (nonsynonymous SNP identified using 240 DNA samples from four ethnic groups); Homo sapiens [Li 2008]
- Arg16Cys (nonsynonymous SNP identified using 240 DNA samples from four ethnic groups, Km (mM): 0.0139 (betaine), 0.0076 (L-homocysteine)); Homo sapiens [Li 2008]
- Arg239Gln (nonsynonymous SNP identified using 240 DNA samples from four ethnic groups, Km (mM): 0.012 (betaine), 0.0158 (L-homocysteine)); Homo sapiens [Li 2008]
- C104A (site-directed mutagenesis is used to investigate whether the loss of the DMSA-Asp activity of BHMT when in the absence of a reducing agent is due to the oxidation of an essential thiol within the protein. By individual mutation of each of the five Cys residues not involved in Zn binding to Ala, it is shown that the resulting mutants are as active as wild-type enzyme when in the presence of beta-mercaptoethanol with the DMSA-Asp assay); Homo sapiens [Castro 2008]
- C131A (site-directed mutagenesis is used to investigate whether the loss of the DMSA-Asp activity of BHMT when in the absence of a reducing agent is due to the oxidation of an essential thiol within the protein. By individual mutation of each of the five Cys residues not involved in Zn binding to Ala, it is shown that the resulting mutants are as active as wild-type enzyme when in the presence of beta-mercaptoethanol with the DMSA-Asp assay); Homo sapiens [Castro 2008]
- C186A (1.8fold reduced turnover-number for betaine and L-homocysteine, 4.3fold reduced KM-value for L-homocysteine, 1.8fold increase in Km-value for betaine); Rattus norvegicus [Gonzalez 2003]
- C186A (site-directed mutagenesis is used to investigate whether the loss of the DMSA-Asp activity of BHMT when in the absence of a reducing agent is due to the oxidation of an essential thiol within the protein. By individual mutation of each of the five Cys residues not involved in Zn binding to Ala, it is shown that the resulting mutants are as active as wild-type enzyme when in the presence of beta-mercaptoethanol with the DMSA-Asp assay); Homo sapiens [Castro 2008]
- C186S (2.3fold reduced turnover-number for betaine and L-homocysteine, 1.4fold reduced KM-value for L-homocysteine, 111.6fold decrease in Km-value for betaine); Rattus norvegicus [Gonzalez 2003]
- C201A (site-directed mutagenesis is used to investigate whether the loss of the DMSA-Asp activity of BHMT when in the absence of a reducing agent is due to the oxidation of an essential thiol within the protein. By individual mutation of each of the five Cys residues not involved in Zn binding to Ala, it is shown that the resulting mutants are as active as wild-type enzyme when in the presence of beta-mercaptoethanol with the DMSA-Asp assay); Homo sapiens [Castro 2008]
- C217A (the mutation reduces zinc binding by 95% while abrogating catalytic activity, the mutation has no effect on the fold increase of GST-BHMT proteolytic fragment in the absence of nutrients); Homo sapiens [Mercer 2008]
- C256A (site-directed mutagenesis is used to investigate whether the loss of the DMSA-Asp activity of BHMT when in the absence of a reducing agent is due to the oxidation of an essential thiol within the protein. By individual mutation of each of the five Cys residues not involved in Zn binding to Ala, it is shown that the resulting mutants are as active as wild-type enzyme when in the presence of beta-mercaptoethanol with the DMSA-Asp assay); Homo sapiens [Castro 2008]
- Cys217Ala (complete loss of activity, reduction in zinc binding, identification of zinc binding motif); Homo sapiens [Breksa 1999]
- Cys299Ala (complete loss of activity, reduction in zinc binding, identification of zinc binding motif); Homo sapiens [Breksa 1999]
- Cys300Ala (complete loss of activity, reduction in zinc binding, identification of zinc binding motif); Homo sapiens [Breksa 1999]
- D26A (2.7fold reduced turnover-number for betaine and L-homocysteine, 1.7fold reduced KM-value for L-homocysteine, 3.5fold increase in Km-value for betaine); Rattus norvegicus [Gonzalez 2003]
- D26A (almost 3fold decrease in stimulation by K+); Homo sapiens [Mladkova 2014]
- D26I (67fold reduced turnover-number for betaine and L-homocysteine, maximal velocity is 6.5fold lower than the wild-type value); Rattus norvegicus [Gonzalez 2003]
- DELTA325-406 truncation mutatnt does not express well in Escherichia coli and is inactive; Homo sapiens [Szegedi 2004]
- DELTA371-406 truncation mutant does not express well in Escherichia coli and is inactive; Homo sapiens [Szegedi 2004]
- E159A (complete loss of activity); Homo sapiens [Mladkova 2014]
- E159G (60fold reduced turnover-number for betaine and L-homocysteine, maximal velocity is 61.2fold lower than the wild-type value); Rattus norvegicus [Gonzalez 2003]
- E159K (170fold reduced turnover-number for betaine and L-homocysteine, maximal velocity is 169.7fold lower than the wild-type value); Rattus norvegicus [Gonzalez 2003]
- E159Q (complete loss of activity); Homo sapiens [Mladkova 2014]
- E21A (2.3fold reduced turnover-number for betaine and L-homocysteine, 6fold reduced KM-value for L-homocysteine, 2.4fold reduced Km-value for betaine); Rattus norvegicus [Gonzalez 2003]
- E21K (1.6fold reduced turnover-number for betaine and L-homocysteine, 1.4fold reduced KM-value for L-homocysteine, 1.7fold reduced Km-value for betaine); Rattus norvegicus [Gonzalez 2003]
- E266A near-normal catalytic activity; Homo sapiens [Szegedi 2004]
- F74A (1.9fold reduced turnover-number for betaine and L-homocysteine, 1.9fold reduced KM-value for L-homocysteine, 2.9fold increase in Km-value for betaine); Rattus norvegicus [Gonzalez 2003]
- G199S (in vascular patients with hyperhomocysteinemia); Homo sapiens [Pajares 2006]
- G27S (no stimulation by K+); Homo sapiens [Mladkova 2014]
- G28S (very small decrease in stimulation by K+); Homo sapiens [Mladkova 2014]
- G742A (in an ongoing, multicenter, case-control study including women with a clinical diagnosis of abruption an association between the homozygous mutant form of BHMT (742G to A) polymorphism and an increased risk for placental abruption is shown); Homo sapiens [Ananth 2007]
- Gly199Ser (nonsynonymous SNP identified using 240 DNA samples from four ethnic groups, Km (mM): 0.0139 (betaine), 0.0206 (L-homocysteine)); Homo sapiens [Li 2008]
- H338A normal or near-normal ability to bind zinc, 10% of the wild-type activity; Homo sapiens [Szegedi 2004]
- N364A normal or near-normal ability to bind zinc, near-normal catalytic activity; Homo sapiens [Szegedi 2004]
- P362A normal or near-normal ability to bind zinc, near-normal catalytic activity; Homo sapiens [Szegedi 2004]
- P365A normal or near-normal ability to bind zinc, near-normal catalytic activity; Homo sapiens [Szegedi 2004]
- Pro197Ser (nonsynonymous SNP identified using 240 DNA samples from four ethnic groups, Km (mM): 0.0213 (betaine), 0.0216 (L-homocysteine)); Homo sapiens [Li 2008]
- R239Q (no significant association with the severity and extent of hyperhomocysteinemia); Homo sapiens [Pajares 2006]
- R346A (shows alterations in the association state); Rattus norvegicus [Pajares 2006]
- R346A normal or near-normal ability to bind zinc, negligible activity, elution as dimer, aberrant crosslinking properties; Homo sapiens [Szegedi 2004]
- R361A normal or near-normal ability to bind zinc, near-normal catalytic activity; Homo sapiens [Szegedi 2004]
- random mutagenesis of zinc binding motif, Gly214 is essential; Homo sapiens [Breksa 2002]
- T184G (2.4fold reduced turnover-number for betaine and L-homocysteine, 3.19fold reduced KM-value for L-homocysteine, 1.6fold increase in Km-value for betaine); Rattus norvegicus [Gonzalez 2003]
- T218M (nonsynonymous SNP identified using 240 DNA samples from four ethnic groups); Homo sapiens [Li 2008]
- T73G (3.1fold reduced turnover-number for betaine and L-homocysteine, 2.2fold reduced KM-value for L-homocysteine, 1.3fold reduced Km-value for betaine); Rattus norvegicus [Gonzalez 2003]
- V155F (nonsynonymous SNP identified using 240 DNA samples from four ethnic groups); Homo sapiens [Li 2008]
- V237M (nonsynonymous SNP identified using 240 DNA samples from four ethnic groups); Homo sapiens [Li 2008]
- W352A (shows alterations in the association state); Rattus norvegicus [Pajares 2006]
- W352A (the mutation disrupts stable BHMT multimerization, the mutant ablates catalytic activity); Homo sapiens [Mercer 2008]
- W352A negligible activity, elution as dimer, aberrant crosslinking properties; Homo sapiens [Szegedi 2004]
- Y363A (shows alterations in the association state); Rattus norvegicus [Pajares 2006]
- Y363A normal or near-normal ability to bind zinc, near-normal catalytic activity; Homo sapiens [Szegedi 2004]
- Y77A (14fold reduced turnover-number for betaine and L-homocysteine, maximal velocity is 13.7fold lower than the wild-type value); Rattus norvegicus [Gonzalez 2003]

Subunits:
- x * 40300, 363 amino acid residues; Homo sapiens [Mladkova 2012]
- x * 52000, SDS-PAGE; Homo sapiens [Millian 1998]
- dimer mutant enzmyes R346A and W352A with negligible activity; Homo sapiens [Szegedi 2004]
- hexamer (6 * 45000, SDS-PAGE); Homo sapiens, Rattus norvegicus [Skiba 1987, Skiba 1982, Lee 1992]
- octamer (8 * 45000, SDS-PAGE); Aphanothece halophytica [Waditee 2001]
- tetramer; Homo sapiens [Mercer 2008]
- tetramer (4 * 45000, recombinant His-tagged enzyme, SDS-PAGE); Homo sapiens [Bose 2002]
- tetramer (crystallization data and sedimentation velocity experiments); Homo sapiens [Pajares 2006]
- tetramer wild-type enzyme and mutant enzymes E266A, H338A, R346A, R361A, P362A, N364A and P365A; Homo sapiens [Szegedi 2004]

Molecular weight:
- amino acid composition; Homo sapiens [Skiba 1982]
- 270000 Da (gel filtration); Homo sapiens, Rattus norvegicus [Skiba 1987, Skiba 1982, Lee 1992]
- 350000 Da (gel filtration); Aphanothece halophytica [Waditee 2001]
- 40300 Da (sequence analysis of BHMT2); Mus musculus [Pajares 2006]
- 40300 Da (x * 40300, 363 amino acid residues); Homo sapiens [Mladkova 2012]
- 45000 Da (4 * 45000, recombinant His-tagged enzyme, SDS-PAGE); Homo sapiens [Bose 2002]
- 45000 Da (6 * 45000, SDS-PAGE); Homo sapiens, Rattus norvegicus [Skiba 1987, Skiba 1982, Lee 1992]
- 45000 Da (8 * 45000, SDS-PAGE); Aphanothece halophytica [Waditee 2001]
- 45000 Da (about 45000 Da, SDS-PAGE); Rattus norvegicus [Kharbanda 2009]
- 52000 Da (x * 52000, SDS-PAGE); Homo sapiens [Millian 1998]

pH optimum:
- 3 active forms with pI: 7.0, 7.6 and 8.0; Rattus norvegicus [Lee 1992]
- Tris, TES and HEPES decrease activity; Rattus norvegicus [Finkelstein 1972]
- 7 (assay at); Sus scrofa [Brosnan 2009]
- 7.4 (assay at); Gallus gallus, Homo sapiens, Ovis aries [Wang 1991]
- 7.5; Aphanothece halophytica [Waditee 2001]
- 7.5 (assay at); Mus musculus [Szegedi 2008]
- 8 (0.05 M Tricine buffer); Rattus norvegicus [Finkelstein 1972]
- 8 (assay at); Homo sapiens [Li 2008]

Temperature optimum:
- 37 °C; Aphanothece halophytica [Waditee 2001]
- 37 °C (assay at); Gallus gallus, Homo sapiens, Ovis aries [Wang 1991, Li 2008]

pI:
- 10 (pI-value of about 10); Rattus norvegicus [Kharbanda 2009]

pH stability:
- 5.5 (above, 4 h stable at 37°C); Homo sapiens [Skiba 1982]

Thermal stability:
- significant heat stability; Homo sapiens [Skiba 1982]

Stability:
- divalent cations and 2-mercaptoethanol do not stabilize during purification; Homo sapiens [Skiba 1987, Skiba 1982]
- glycerol does not stabilize; Rattus norvegicus [Lee 1992]
- lyophilization inactivates; Homo sapiens [Skiba 1987]
- mechanism of unfolding by urea includes two intermediate states, a tetramer and a monomer. Dissociation is concomitant with alterations in the dimerization arm and the loop connecting the C-terminal helix, and intermediate conformations originate from perturbations in these structures; Rattus norvegicus [Garrido 2005]
- partial digestion of ligand-free enzyme with trypsin produces two large peptides, excising a seven residue peptide with loop L2. Carboxybutylhomocysteine but not methionine slows proteolysis by trypsin; Homo sapiens [Miller 2005]
- substrates stabilize during purification; Homo sapiens [Skiba 1987, Skiba 1982]

Storage:
- -20°C, 2 weeks in the presence of substrates; Rattus norvegicus [Lee 1992]
- -20°C, 40% loss of activity after 4 weeks in the presence of substrates; Rattus norvegicus [Lee 1992]
- -20°C, 70% loss of activity after 10 weeks in the presence of substrates; Rattus norvegicus [Lee 1992]
- -20°C, many months in 50% v/v glycerol; Homo sapiens [Skiba 1982]
- -20°C, over a year in 50% v/v glycerol; Homo sapiens [Skiba 1987]
- stable for a minimum of one month at 4°C in a mixture with human recombinant betaine-homocysteine S-methyltransferase (copurified with human recombinant betaine-homocysteine S-methyltransferase); Homo sapiens [Mladkova 2012]

Oxidation stability:
- the enzyme is susceptible to conformation-dependent oxidative inactivation. When BHMT is incubated with up to 78 mM t-butyl hydroperoxide, no appreciable amount of ZN or activity is lost, indicating that oxidation of surface met residues are not involved in the oxidative inactivation of BHMT. Methyl methanethiosulfonate and H2O2, cause a loss of catalytic Zn and a correlative loss of activity. Addition of beta-mercaptoethanol and exogenous Zn after methyl methanethiosulfonate treatment restores activity, but oxidation due to H2O2 is irreversible. The L2 loop is involved in the conformational change associated with accupancy at the betaine binding site. This conformational change and/or occupancy at both ligand binding sites protects the enzyme from oxidative inactivation; Homo sapiens [Miller 2005]

Crystal structure:
- by multiple anomalous diffraction; Homo sapiens [Pajares 2006]
- crystals with P2(1) symmetry, assymetric unit contains the whole functional tetramer showing point symmetry 222; Rattus norvegicus [Gonzalez 2004]
- dominant structural feature of wild type BHMT is an (betaalpha)8 barrel. A modeled structure of truncated BHMT suggests that this protein would assume a horseshoe fold and lack methyltransferase activity; Sus scrofa [Ganu 2013]
- molecular dynamics simulations predict that K+ ions interact with residues Asp26 and/or Glu159. Crystal structure of BHMT bound to homocysteine confirms these sites of interaction and reveals further contacts between K+ ions and BHMT residues Gly27, Gln72, Gln247, and Gly298; Homo sapiens [Mladkova 2014]
- recombinant enzyme; Rattus norvegicus, Homo sapiens [Gonzalez 2002, Bose 2001]

Cloning:
- a 2.7 kb 5'-flanking region of the human BHMT gene cloned between MluI and SmaI sites of a promoterless pGL-3-basic vector creating the recombinant plasmid -2698/+33 BHMT-LUC, expression in HepG2 cells; Homo sapiens [Ou 2007]
- expressed in COS-1 cells and in Escherichia coli; Homo sapiens [Li 2008]
- expressed in Escherichia coli BL21(DE3) (coexpression of human recombinant betaine-homocysteine S-methyltransferase); Homo sapiens [Mladkova 2012]
- expressed in Hep-G2 cell; Homo sapiens [Korinek 2013]
- glutathione S-transferase-BHMT fusion protein is expressed in HEK-293, T98G, A-10, MCF-7, H-1299, C2C12, and NIH-3T3 cells; Homo sapiens [Mercer 2008]
- impossible to express BHMT2 in mammalian cells, protein aggregates after bacterial expression. BHMT2 is rapidly degraded in a rabbit reticulocyte lysate, but it can be stabilized by cotransfection of COS-1 cells with BHMT and, after cotransfection, it coprecipitates with BHMT; Homo sapiens [Li 2008]
- transiently expressed in HepG2-cells and primary mouse hepatocytes; Homo sapiens [Ji 2007]

Purification:
- FPLC-chromatofocusing, 3 active forms; Rattus norvegicus [Lee 1992]
- partial; Homo sapiens [Millian 1998]
- stabilized by copurification with human recombinant betaine-homocysteine S-methyltransferase, chitin affinity chromatography; Homo sapiens [Mladkova 2012]
- two forms of the enzyme; Homo sapiens [Skiba 1987, Skiba 1982]
- wild-type and mutant enzymes are overexpressed in Escherichia coli and purified using the ImpactTM T7 system; Homo sapiens [Castro 2008]

Application:
- Bhmt expression is strongly regulated by changes in ambient osmolarity, osmotic regulation of BHMT may be part of a cell volume-regulatory response and additionally leads to metabolic alterations that depend on the availability of betaine-derived methyl groups; Mus musculus, Rattus norvegicus [Schaefer 2007]
- in contrast to previous suppositions based on enzyme activity, under most dietary conditions, the quantity of homocysteine remethylated by methionine synthase appeared to exceed that remethylated by the alternate betaine-homocysteine methyltransferase pathway; Gallus gallus [Pillai 2006]
- lower BHMT expression can impair homocysteine metabolism, which can induce endoplasmic reticulum stress; Homo sapiens [Ou 2007]
- relationship between BHMT expression and ApoB mRNA in transfected McA cells recapitulated in vivo through dietary BHMT induction, providing additional support for a physiologic linkage between 1-carbon metabolism and apob gene expression; Rattus norvegicus [Sparks 2006]
- sequence of the pseudogene BHMT2 shows 97% homology to mouse BHMT; Mus musculus [Pajares 2006]
- analysis (synthesis of a series of S-substituted derivatives of homocysteine as potential inhibitors of human recombinant BHMT, some of these compounds are very potent inhibitors, having IC50 values in the nanomolar range); Homo sapiens [Jiracek 2006]
- medicine (BHMT1 is a auto-antigen associated with anti-Golgi immune reactivity. Antibodies to BHMT1 were found in four of 80 samples with a Golgi-pattern on indirect immunofluorescence. The antibodies are not associated with a specific clinical condition); Homo sapiens [Van den Bergh 2012]
- medicine (Zucker diabetic fatty rats show increased BHMT activity and mRNA levels); Rattus norvegicus [Pajares 2006]
- medicine (a polymorphisms in betaine-homocysteine S-methyltransferase might be linked to an increased risk for placental abruption); Homo sapiens [Ananth 2007]
- medicine (decreased plasma homocysteine in various models of diabetes may be due to enhanced homocysteine removal brought about by a combination of increased transsulfuration of homocysteine to cysteine and increased remethylation of homocysteine to methionine by BHMT); Rattus norvegicus [Ratnam 2006]
- medicine (effect of extrahepatic expression of homo sapiens betaine-homocysteine methyltransferase on alcohol or homocysteine-induced fatty liver is shown in transgenic mice); Homo sapiens [Ji 2008]
- medicine (in serum from healthy individuals, the median value is 1.83 ng/ml. In serum from patients with acute liver injury, the median value of BHMT is 748.48 ng/ml. The detection range of the ELISA assay is from 1.56 to 100 ng/ml with good sensitivity and specificity. In five acute liver injury cases with time course samples available, BHMT and alanine transaminase both follow the rise and fall temporal pattern with the disease progression. The slopes of BHMT curves are steeper than alanine transaminase curves. In three out of the five cases, BHMT levels peak 1 day earlier than alanine transaminase levels); Homo sapiens [Ma 2014]
- medicine (transient inhibition of BHMT in vivo causes transient hyperhomocysteinemia); Mus musculus [Collinsova 2006]
- medicine (treatment of hepatocytes with homocysteine to follow the impact of hyperhomocysteinemia and concomittant inhibition of betaine-homocysteine S-methyltransferase BHMT. Inhibition and 0.1 mM homocysteine treatment induce only moderate changes in the hepatocyte proteome and secretome, while the changes induced by 2 mM homocysteine treatment are extensive: phosphatidylethanolamine carboxykinase and ornithine aminotransferase are up-regulated about twofold indicating an intervention into metabolism. Cellular proliferation is suspended, secretome composition is changed and signs of apoptosis are discernible. Fibrinogen gamma dimers can be detected and maturation of apolipoprotein A1 fails); Homo sapiens [Selicharova 2013]
- medicine (upregulation of BHMT may indicate an increased choline requirement in the diabetic rat); Rattus norvegicus [Nieman 2006]
- medicine methionine-deficient diet produces large increase in enzyme activity; Gallus gallus [Emmert 1996]
- molecular biology (S-adenosylmethionine and 5-methylthioadenosine down-regulate BHMT expression in HepG2 cells in part by inducing NF-kappaB, which acts as a repressor for the human BHMT gene. While S-adenosylmethionines mechanism is NF-kappaB-dependent, 5-methylthioadenosine has both NF-kappaB-dependent and -independent mechanisms); Homo sapiens [Ou 2007]
- molecular biology (osmotic regulation of BHMT may be part of a cell volume-regulatory response and additionally lead to metabolic alterations that depend on the availability of betaine-derived methyl groups); Rattus norvegicus [Schaefer 2007]
- molecular biology (the BHMT/betaine system directly protects hepatocytes from homocysteine-induced injury but not tunicamycin-induced injury, including an endoplasmic reticulum stress response, lipid accumulation, and cell death); Homo sapiens [Ji 2007]
- nutrition (activity and mRNA abundance of hepatic BHMT are greater with restricted water intake and increase with choline supplementation. Enhanced supply of choline during negative energy balance increases hepatic activity of BHMT and MTR to regenerate methionine and phosphatidylcholine, partly to help clear triacylglycerols); Bos taurus [Coleman 2019]

References:
[Wang 1991] Wang, J.; Dudman, N.P.; Lynch, J.; Wilcken, D.E.L. Betaine:homocysteine methyltransferase - a new assay for the liver enzyme and its absence from human skin fibroblasts and peripheral blood lymphocytes (1991), Clin. Chim. Acta, 204, 239-249.
[Skiba 1987] Skiba, W.E.; Wells, M.S.; Mangum, J.H.; Awad, W.M. Betaine-homocysteine S-methyltransferase (human) (1987), Methods Enzymol., 143, 384-388.
[Finkelstein 1972] Finkelstein, J.D.; Harris, B.J.; Kyle, W.E. Methionine metabolism in mammals: kinetic study of betaine-homocysteine methyltransferase (1972), Arch. Biochem. Biophys., 153, 320-324.
[Skiba 1982] Skiba, W.E.; Taylor, M.P.; Wells, M.S.; Mangum, J.H.; Awad, W.M. Human hepatic methionine biosynthesis. Purification and characterization of betaine:homocysteine S-methyltransferase (1982), J. Biol. Chem., 257, 14944-14948.
[Lee 1992] Lee, K.H.; Cava, M.; Amiri, P.; Ottoboni, T.; Lindquist, R.N. Betaine:homocysteine methyltransferase from rat liver: purification and inhibition by a boronic acid substrate analog (1992), Arch. Biochem. Biophys., 292, 77-86.
[Gonzalez 2002] Gonzalez, B.; Pajares, M.A.; Too, H.P.; Garrido, F.; Blundell, T.L.; Sanz-Aparicio, J. Crystallization and preliminary x-ray study of recombinant betaine-homocysteine S-methyltransferase from rat liver (2002), Acta Crystallogr. Sect. D, 58, 1507-1510.
[Bose 2001] Bose, N.; Momany, C. Crystallization and preliminary x-ray crystallographic studies of recombinant human betaine-homocysteine S-methyltransferase (2001), Acta Crystallogr. Sect. D, 57, 431-433.
[Millian 1998] Millian, N.S.; Garrow, T.A. Human betaine-homocysteine methyltransferase is a zinc metalloenzyme (1998), Arch. Biochem. Biophys., 356, 93-98.
[Emmert 1996] Emmert, J.L.; Garrow, T.A.; Baker, D.H. Hepatic betaine-homocysteine methyltransferase activity in the chicken is influenced by dietary intake of sulfur amino acids, choline and betaine (1996), J. Nutr., 126, 2050-2058.
[Breksa 1999] Breksa, A.P.; Garrow, T.A. Recombinant human liver betaine-homocysteine S-methyltransferase: Identification of three cysteine residues critical for zinc binding (1999), Biochemistry, 38, 13991-13998.
[Waditee 2001] Waditee, R.; Incharoensakdi, A. Purification and kinetic properties of betaine-homocysteine methyltransferase from Aphanothece halophytica (2001), Curr. Microbiol., 43, 107-111.
[Bose 2002] Bose, N.; Greenspan, P.; Momany, C. Expression of recombinant human betaine:homocysteine S-methyltransferase for x-ray crystallographic studies and further characterization of interaction with S-adenosylmethionine (2002), Protein Expr. Purif., 25, 73-80.
[Breksa 2002] Breksa, A.P.; Garrow, T.A. Random mutagenesis of the zinc-binding motif of betaine-homocysteine methyltransferase reveals that Gly214 Is essential (2002), Arch. Biochem. Biophys., 399, 73-80.
[Szegedi 2004] Szegedi, S.S.; Garrow, T.A. Oligomerization is required for betaine-homocysteine S-methyltransferase function (2004), Arch. Biochem. Biophys., 426, 32-42.
[Gonzalez 2003] Gonzalez, B.; Campillo, N.; Garrido, F.; Gasset, M.; Sanz-Aparicio, J.; Pajares, M.A. Active-site-mutagenesis study of rat liver betaine-homocysteine S-methyltransferase (2003), Biochem. J., 370, 945-952.
[Garrido 2005] Garrido, F.; Gasset, M.; Sanz-Aparicio, J.; Alfonso, C.; Pajares, M.A. Rat liver betaine homocysteine S-methyltransferase equilibrium unfolding: insights into intermediate structure through tryptophan substitutions (2005), Biochem. J., 391, 589-599.
[Miller 2005] Miller, C.M.; Szegedi, S.S.; Garrow, T.A. Conformation-dependent inactivation of human betaine-homocysteine S-methyltransferase by hydrogen peroxide in vitro (2005), Biochem. J., 392, 443-448.
[Ichikawa 2004] Ichikawa, A.; Ohashi, Y.; Terada, S.; Natsuka, S.; Ikura, K. In vitro modification of betaine-homocysteine S-methyltransferase by tissue-type transglutaminase (2004), Int. J. Biochem. Cell Biol., 36, 1981-1992.
[Gonzalez 2004] Gonzalez, B.; Pajares, M.A.; Martinez-Ripoll, M.; Blundell, T.L.; Sanz-Aparicio, J. Crystal structure of rat liver betaine homocysteine S-methyltransferase reveals new oligomerization features and conformational changes upon substrate binding (2004), J. Mol. Biol., 338, 771-782.
[Ratnam 2006] Ratnam, S.; Wijekoon, E.P.; Hall, B.; Garrow, T.A.; Brosnan, M.E.; Brosnan, J.T. Effects of diabetes and insulin on betaine-homocysteine S-methyltransferase expression in rat liver (2006), Am. J. Physiol. Endocrinol. Metab., 290, E933-E939.
[Nieman 2006] Nieman, K.M.; Hartz, C.S.; Szegedi, S.S.; Garrow, T.A.; Sparks, J.D.; Schalinske, K.L. Folate status modulates the induction of hepatic glycine N-methyltransferase and homocysteine metabolism in diabetic rats (2006), Am. J. Physiol. Endocrinol. Metab., 291, E1235-E1242.
[Schaefer 2007] Schaefer, C.; Hoffmann, L.; Heldt, K.; Lornejad-Schaefer, M.R.; Brauers, G.; Gehrmann, T.; Garrow, T.A.; Haeussinger, D.; Mayatepek, E.; Schwahn, B.C.; Schliess, F. Osmotic regulation of betaine homocysteine-S-methyltransferase expression in H4IIE rat hepatoma cells (2007), Am. J. Physiol. Gastrointest. Liver Physiol., 292, G1089-G1098.
[Sparks 2006] Sparks, J.D.; Collins, H.L.; Chirieac, D.V.; Cianci, J.; Jokinen, J.; Sowden, M.P.; Galloway, C.A.; Sparks, C.E. Hepatic very-low-density lipoprotein and apolipoprotein B production are increased following in vivo induction of betaine-homocysteine S-methyltransferase (2006), Biochem. J., 395, 363-371.
[Ou 2007] Ou, X.; Yang, H.; Ramani, K.; Ara, A.I.; Chen, H.; Mato, J.M.; Lu, S.C. Inhibition of human betaine-homocysteine methyltransferase expression by S-adenosylmethionine and methylthioadenosine (2007), Biochem. J., 401, 87-96.
[Pajares 2006] Pajares, M.A.; Perez-Sala, D. Betaine homocysteine S-methyltransferase: just a regulator of homocysteine metabolism? (2006), Cell. Mol. Life Sci., 63, 2792-2803.
[Jiracek 2006] Jiracek, J.; Collinsova, M.; Rosenberg, I.; Budesinsky, M.; Protivinska, E.; Netusilova, H.; Garrow, T.A. S-alkylated homocysteine derivatives: new inhibitors of human betaine-homocysteine S-methyltransferase (2006), J. Med. Chem., 49, 3982-3989.
[Collinsova 2006] Collinsova, M.; Strakova, J.; Jiracek, J.; Garrow, T.A. Inhibition of betaine-homocysteine S-methyltransferase causes hyperhomocysteinemia in mice (2006), J. Nutr., 136, 1493-1497.
[Pillai 2006] Pillai, P.B.; Fanatico, A.C.; Beers, K.W.; Blair, M.E.; Emmert, J.L. Homocysteine remethylation in young broilers fed varying levels of methionine, choline, and betaine (2006), Poult. Sci., 85, 90-95.
[Ji 2008] Ji, C.; Shinohara, M.; Vance, D.; Than, T.A.; Ookhtens, M.; Chan, C.; Kaplowitz, N. Effect of transgenic extrahepatic expression of betaine-homocysteine methyltransferase on alcohol or homocysteine-induced fatty liver (2008), Alcohol. Clin. Exp. Res., 32, 1049-1058.
[Castro 2008] Castro, C.; Millian, N.S.; Garrow, T.A. Liver betaine-homocysteine S-methyltransferase activity undergoes a redox switch at the active site zinc (2008), Arch. Biochem. Biophys., 472, 26-33.
[Ji 2007] Ji, C.; Shinohara, M.; Kuhlenkamp, J.; Chan, C.; Kaplowitz, N. Mechanisms of protection by the betaine-homocysteine methyltransferase/betaine system in HepG2 cells and primary mouse hepatocytes (2007), Hepatology, 46, 1586-1596.
[Szegedi 2008] Szegedi, S.S.; Castro, C.C.; Koutmos, M.; Garrow, T.A. Betaine-homocysteine S-methyltransferase-2 is an S-methylmethionine-homocysteine methyltransferase (2008), J. Biol. Chem., 283, 8939-8945.
[Ananth 2007] Ananth, C.V.; Elsasser, D.A.; Kinzler, W.L.; Peltier, M.R.; Getahun, D.; Leclerc, D.; Rozen, R.R.; Rozen, R.R. Polymorphisms in methionine synthase reductase and betaine-homocysteine S-methyltransferase genes: risk of placental abruption (2007), Mol. Genet. Metab., 91, 104-110.
[Li 2008] Li, F.; Feng, Q.; Lee, C.; Wang, S.; Pelleymounter, L.L.; Moon, I.; Eckloff, B.W.; Wieben, E.D.; Schaid, D.J.; Yee, V.; Weinshilboum, R.M. Human betaine-homocysteine methyltransferase (BHMT) and BHMT2: common gene sequence variation and functional characterization (2008), Mol. Genet. Metab., 94, 326-335.
[Mercer 2008] Mercer, C.; Kaliappan, A.; Dennis, P. Macroautophagy-dependent, intralysosomal cleavage of a betaine homocysteine methyltransferase fusion protein requires stable multimerization (2008), Autophagy, 4, 185-194.
[Kharbanda 2009] Kharbanda, K.K.; Vigneswara, V.; McVicker, B.L.; Newlaczyl, A.U.; Bailey, K.; Tuma, D.; Ray, D.E.; Carter, W.G. Proteomics reveal a concerted upregulation of methionine metabolic pathway enzymes, and downregulation of carbonic anhydrase-III, in betaine supplemented ethanol-fed rats (2009), Biochem. Biophys. Res. Commun., 381, 523-527.
[Brosnan 2009] Brosnan, J.T.; Wijekoon, E.P.; Warford-Woolgar, L.; Trottier, N.L.; Brosnan, M.E.; Brunton, J.A.; Bertolo, R.F. Creatine synthesis is a major metabolic process in neonatal piglets and has important implications for amino acid metabolism and methyl balance (2009), J. Nutr., 139, 1292-1297.
[Korinek 2013] Korinek, M.; Sistek, V.; Mladkova, J.; Mikes, P.; Jiracek, J.; Selicharova, I. Quantification of homocysteine-related metabolites and the role of betaine-homocysteine S-methyltransferase in HepG2 cells (2013), Biomed. Chromatogr., 27, 111-121.
[Mladkova 2012] Mladkova, J.; Vanek, V.; Budesinsky, M.; Elbert, T.; Demianova, Z.; Garrow, T.A.; Jiracek, J. Double-headed sulfur-linked amino acids as first inhibitors for betaine-homocysteine S-methyltransferase 2 (2012), J. Med. Chem., 55, 6822-6831.
[Selicharova 2013] Selicharova, I.; Korinek, M.; Demianova, Z.; Chrudinova, M.; Mladkova, J.; Jiracek, J. Effects of hyperhomocysteinemia and betaine-homocysteine S-methyltransferase inhibition on hepatocyte metabolites and the proteome (2013), Biochim. Biophys. Acta, 1834, 1596-1606.
[Ma 2014] Ma, H.; Ning, J.; Jin, X.; Mao, C.; Bu, X.; Wang, M.; Liu, H.; Wang, K.; Lausted, C.; Hood, L.; Chen, J.; Hu, Z. Betaine homocysteine methyltransferase (BHMT) as a specific and sensitive blood marker for acute liver injury (2014), Biomarkers, 19, 578-584.
[Van den Bergh 2012] Van den Bergh, K.; Vercammen, M.; Regenass, S.; Derua, R.; Vermeersch, P.; Pokreisz, P.; Ocmant, A.; de Beeck, K.; Janssens, S.; Waelkens, E.; Bossuyt, X. Betaine homocysteine methyl transferase 1, a novel auto-antigen associated with anti-Golgi immune reactivity (2012), Clin. Chim. Acta, 413, 105-108.
[Ganu 2013] Ganu, R.; Garrow, T.; Koutmos, M.; Rund, L.; Schook, L.B. Splicing variants of the porcine betaine-homocysteine S-methyltransferase gene: implications for mammalian metabolism (2013), Gene, 529, 228-237.
[Mladkova 2014] Mladkova, J.; Hladilkova, J.; Diamond, C.E.; Tryon, K.; Yamada, K.; Garrow, T.A.; Jungwirth, P.; Koutmos, M.; Jiracek, J. Specific potassium ion interactions facilitate homocysteine binding to betaine-homocysteine S-methyltransferase (2014), Proteins, 82, 2552-2564.
[Coleman 2019] Coleman, D.N.; Vailati-Riboni, M.; Elolimy, A.A.; Cardoso, F.C.; Rodriguez-Zas, S.L.; Miura, M.; Pan, Y.X.; Loor, J.J. Hepatic betaine-homocysteine methyltransferase and methionine synthase activity and intermediates of the methionine cycle are altered by choline supply during negative energy balance in Holstein cows (2019), J. Dairy Sci., 102, 8305-8318 .